Peptidoglycan biosynthesis in Staphylococcus aureus (strain MW2)

Class: Cell wall biogenesis

Member: D-alanine--D-alanine ligase, gene ddl (MW2006), UniProt Q8NVH8, EC 6.3.2.4
  2 D-alanine + ATP = D-alanyl-D-alanine + ADP + phosphate + H(+) [RHEA:11224]
  Cofactors: Mg(2+), Mn(2+)
  Location: Cytoplasm
  Evidence for the pathway: by sequence model
Member: Monofunctional glycosyltransferase, gene mgt (MW1814), UniProt Q7A0I6, EC 2.4.99.28
  [GlcNAc-(1->4)-Mur2Ac(oyl-L-Ala-gamma-D-Glu-L-Lys-D-Ala-D-Ala)](n)-di-trans,octa-cis-undecaprenyl diphosphate + beta-D-GlcNAc-(1->4)-Mur2Ac(oyl-L-Ala-gamma-D-Glu-L-Lys-D-Ala-D-Ala)-di-trans,octa-cis-undecaprenyl diphosphate = [GlcNAc-(1->4)-Mur2Ac(oyl-L-Ala-gamma-D-Glu-L-Lys-D-Ala-D-Ala)](n+1)-di-trans,octa-cis-undecaprenyl diphosphate + di-trans,octa-cis-undecaprenyl diphosphate + H(+) [RHEA:23708]
  Location: Cell membrane; Single-pass membrane protein
  Function: Peptidoglycan polymerase that catalyzes glycan chain elongation using lipid-linked disaccharide-pentapeptide as the substrate.
  Evidence for the pathway: by sequence model
Member: Phospho-N-acetylmuramoyl-pentapeptide-transferase, gene mraY (MW1065), UniProt Q8NX36, EC 2.7.8.13
  UDP-N-acetyl-alpha-D-muramoyl-L-alanyl-gamma-D-glutamyl-L-lysyl-D-alanyl-D-alanine + di-trans,octa-cis-undecaprenyl phosphate = Mur2Ac(oyl-L-Ala-gamma-D-Glu-L-Lys-D-Ala-D-Ala)-di-trans,octa-cis-undecaprenyl diphosphate + UMP [RHEA:21920]
  Cofactors: Mg(2+)
  Location: Cell membrane; Multi-pass membrane protein
  Evidence for the pathway: by sequence model
Member: UDP-N-acetylglucosamine 1-carboxyvinyltransferase 1, gene murA1 (MW2024), UniProt P84059, EC 2.5.1.7
  phosphoenolpyruvate + UDP-N-acetyl-alpha-D-glucosamine = UDP-N-acetyl-3-O-(1-carboxyvinyl)-alpha-D-glucosamine + phosphate [RHEA:18681]
  Location: Cytoplasm
  Function: Cell wall formation. Adds enolpyruvyl to UDP-N-acetylglucosamine.
  Evidence for the pathway: by sequence model
Member: UDP-N-acetylglucosamine 1-carboxyvinyltransferase 2, gene murA2 (MW2048), UniProt Q8NVG3, EC 2.5.1.7
  phosphoenolpyruvate + UDP-N-acetyl-alpha-D-glucosamine = UDP-N-acetyl-3-O-(1-carboxyvinyl)-alpha-D-glucosamine + phosphate [RHEA:18681]
  Location: Cytoplasm
  Function: Cell wall formation. Adds enolpyruvyl to UDP-N-acetylglucosamine.
  Evidence for the pathway: by sequence model
Member: UDP-N-acetylenolpyruvoylglucosamine reductase, gene murB (MW0700), UniProt P61432, EC 1.3.1.98
  UDP-N-acetyl-alpha-D-muramate + NADP(+) = UDP-N-acetyl-3-O-(1-carboxyvinyl)-alpha-D-glucosamine + NADPH + H(+) [RHEA:12248]
  Cofactors: FAD
  Location: Cytoplasm
  Evidence for the pathway: by sequence model
Member: UDP-N-acetylmuramate--L-alanine ligase, gene murC (MW1683), UniProt P65476, EC 6.3.2.8
  UDP-N-acetyl-alpha-D-muramate + L-alanine + ATP = UDP-N-acetyl-alpha-D-muramoyl-L-alanine + ADP + phosphate + H(+) [RHEA:23372]
  Location: Cytoplasm
  Evidence for the pathway: by sequence model
Member: UDP-N-acetylmuramoylalanine--D-glutamate ligase, gene murD (MW1066), UniProt Q8NX35, EC 6.3.2.9
  UDP-N-acetyl-alpha-D-muramoyl-L-alanine + D-glutamate + ATP = UDP-N-acetyl-alpha-D-muramoyl-L-alanyl-D-glutamate + ADP + phosphate + H(+) [RHEA:16429]
  Location: Cytoplasm
  Evidence for the pathway: by sequence model
Member: UDP-N-acetylmuramoyl-L-alanyl-D-glutamate--L-lysine ligase, gene murE (MW0899), UniProt Q8NXC2, EC 6.3.2.7
  UDP-N-acetyl-alpha-D-muramoyl-L-alanyl-D-glutamate + L-lysine + ATP = UDP-N-acetyl-alpha-D-muramoyl-L-alanyl-gamma-D-glutamyl-L-lysine + ADP + phosphate + H(+) [RHEA:17969]
  Location: Cytoplasm
  Function: Catalyzes the addition of L-lysine to the nucleotide precursor UDP-N-acetylmuramoyl-L-alanyl-D-glutamate (UMAG) in the biosynthesis of bacterial cell-wall peptidoglycan.
  Evidence for the pathway: by sequence model
Member: UDP-N-acetylglucosamine--N-acetylmuramyl-(pentapeptide) pyrophosphoryl-undecaprenol N-acetylglucosamine transferase, gene murG (MW1307), UniProt Q8NWR4, EC 2.4.1.227
  Mur2Ac(oyl-L-Ala-gamma-D-Glu-L-Lys-D-Ala-D-Ala)-di-trans,octa-cis-undecaprenyl diphosphate + UDP-N-acetyl-alpha-D-glucosamine = beta-D-GlcNAc-(1->4)-Mur2Ac(oyl-L-Ala-gamma-D-Glu-L-Lys-D-Ala-D-Ala)-di-trans,octa-cis-undecaprenyl diphosphate + UDP + H(+) [RHEA:23192]
  Location: Cell membrane; Peripheral membrane protein; Cytoplasmic side
  Function: Cell wall formation. Catalyzes the transfer of a GlcNAc subunit on undecaprenyl-pyrophosphoryl-MurNAc-pentapeptide (lipid intermediate I) to form undecaprenyl-pyrophosphoryl-MurNAc-(pentapeptide)GlcNAc (lipid intermediate II).
  Evidence for the pathway: by sequence model
Member: Glutamate racemase, gene murI (MW1033), UniProt P63639, EC 5.1.1.3
  L-glutamate = D-glutamate [RHEA:12813]
  Function: Provides the (R)-glutamate required for cell wall biosynthesis.
  Evidence for the pathway: by sequence model
Member: Peptidoglycan editing factor PgeF, gene pgeF (MW1070), UniProt Q8NX32, EC 3.5.-.-
  Cofactors: Cu(2+), Zn(2+)
  Location: Cytoplasm
  Function: Proofreading amidase that contributes to the maintenance of cell wall composition and integrity (By similarity). It prevents the mis-incorporation of both L-serine and glycine containing precursors into the peptidoglycan (PG) sacculi (By similarity). Acts by hydrolyzing UDP-N-acetylmuramoyl-L-serine (UDP-MurNAc-L-Ser) to release L-serine and UDP-N-acetylmuramoyl-glycine (UDP-MurNAc-Gly) to release glycine, thereby preventing the mis-incorporation of these amino acids into the PG and ensuring that only the correct PG precursor, UDP-MurNAc-L-Ala, is incorporated (By similarity).
  Evidence for the pathway: by similarity
